Histidine
Rattus norvegicus, Comparative Toxicogenomics Database, MeSH D006639

Effects on cell and tissue processes:
- [colistinmethanesulfonic acid affects amino acid biosynthetic process] which results in decreased abundance of Histidine, in Liver (PMID 35189178)
- [Benzo(a)pyrene affects amino acid metabolic process] which results in increased abundance of Histidine, in Lung (PMID 36736873)
- [Carticaine affects amino acid metabolic process] which results in increased abundance of Histidine, in Schwann Cells, Cell Line, Transformed (PMID 39580065)
- [Cisplatin affects amino acid metabolic process] which results in increased abundance of Histidine, in Serum (PMID 39182635)
- [Clay affects amino acid metabolic process] which results in decreased abundance of Histidine, in Liver (PMID 34517062)
- [daidzein affects amino acid metabolic process] which results in increased abundance of Histidine, in Plasma (PMID 39954026)
- [Ethanol affects amino acid metabolic process] which results in increased abundance of Histidine, in Serum (PMID 38341112)
- [Lidocaine affects amino acid metabolic process] which results in decreased abundance of Histidine, in Schwann Cells, Cell Line, Transformed (PMID 39580065)
- [[Polychlorinated Biphenyls results in increased abundance of [Polychlorinated Biphenyls co-treated with Chlorodiphenyl (54% Chlorine)]] which affects amino acid metabolic process] which results in increased abundance of Histidine, in Plasma (PMID 34994547)
- [Selenium deficiency affects amino acid metabolic process] which results in decreased abundance of Histidine, in Heart (PMID 38796086)
- [[Selenium deficiency co-treated with T-2 Toxin] affects amino acid metabolic process] which results in decreased abundance of Histidine, in Heart (PMID 38796086)
- wuji wan formula inhibits the reaction [[Ethanol affects amino acid metabolic process] which results in increased abundance of Histidine], in Serum (PMID 38341112)
- [Carticaine affects amino acid transport] which results in decreased secretion of Histidine, in Schwann Cells, Cell Line, Transformed (PMID 39580065)
- [Lidocaine affects amino acid transport] which results in decreased secretion of Histidine, in Schwann Cells, Cell Line, Transformed (PMID 39580065)
- [Acetaminophen affects cellular metabolic process] which affects the secretion of Histidine, in Kidney Tubules, Proximal, Epithelial Cells (PMID 33387578)
- [Aconitine affects histidine metabolic process] which results in increased abundance of Histidine, in Heart (PMID 33236894)
